PathWhiz transport with no transporter recorded (Caenorhabditis elegans)

Tetrahydrofolic acid: Cytoplasm => Mitochondrion
PA(14:0/14:0): Mitochondrial Outer Membrane => Mitochondrial Inner Membrane
PA(14:0/16:0): Mitochondrial Outer Membrane => Mitochondrial Inner Membrane
PA(14:0/16:1(9Z)): Mitochondrial Outer Membrane => Mitochondrial Inner Membrane
PA(14:0/18:0): Mitochondrial Outer Membrane => Mitochondrial Inner Membrane
PA(14:0/18:1(9Z)): Mitochondrial Outer Membrane => Mitochondrial Inner Membrane
PA(14:0/18:1(11Z)): Mitochondrial Outer Membrane => Mitochondrial Inner Membrane
PA(14:0/18:2(9Z,12Z)): Mitochondrial Outer Membrane => Mitochondrial Inner Membrane
PA(14:0/18:3(6Z,9Z,12Z)): Mitochondrial Outer Membrane => Mitochondrial Inner Membrane
PA(14:0/18:3(9Z,12Z,15Z)): Mitochondrial Outer Membrane => Mitochondrial Inner Membrane
PA(14:0/20:0): Mitochondrial Outer Membrane => Mitochondrial Inner Membrane
PA(14:0/20:3(5Z,8Z,11Z)): Mitochondrial Outer Membrane => Mitochondrial Inner Membrane
PA(14:0/20:3(8Z,11Z,14Z)): Mitochondrial Outer Membrane => Mitochondrial Inner Membrane
PA(14:0/20:4(5Z,8Z,11Z,14Z)): Mitochondrial Outer Membrane => Mitochondrial Inner Membrane
PA(14:0/20:4(8Z,11Z,14Z,17Z)): Mitochondrial Outer Membrane => Mitochondrial Inner Membrane
PA(14:0/20:5(5Z,8Z,11Z,14Z,17Z)): Mitochondrial Outer Membrane => Mitochondrial Inner Membrane
PA(16:0/16:1(9Z)): Mitochondrial Outer Membrane => Mitochondrial Inner Membrane
PA(16:0/18:0): Mitochondrial Outer Membrane => Mitochondrial Inner Membrane
PA(16:0/18:1(9Z)): Mitochondrial Outer Membrane => Mitochondrial Inner Membrane
PA(16:0/18:1(11Z)): Mitochondrial Outer Membrane => Mitochondrial Inner Membrane
PA(16:0/18:2(9Z,12Z)): Mitochondrial Outer Membrane => Mitochondrial Inner Membrane
PA(16:0/18:3(6Z,9Z,12Z)): Mitochondrial Outer Membrane => Mitochondrial Inner Membrane
PA(16:0/18:3(9Z,12Z,15Z)): Mitochondrial Outer Membrane => Mitochondrial Inner Membrane
PA(16:0/20:0): Mitochondrial Outer Membrane => Mitochondrial Inner Membrane
PA(16:0/20:3(5Z,8Z,11Z)): Mitochondrial Outer Membrane => Mitochondrial Inner Membrane
PA(16:0/20:3(8Z,11Z,14Z)): Mitochondrial Outer Membrane => Mitochondrial Inner Membrane
PA(16:0/20:4(5Z,8Z,11Z,14Z)): Mitochondrial Outer Membrane => Mitochondrial Inner Membrane
PA(16:0/20:4(8Z,11Z,14Z,17Z)): Mitochondrial Outer Membrane => Mitochondrial Inner Membrane
PA(16:0/20:5(5Z,8Z,11Z,14Z,17Z)): Mitochondrial Outer Membrane => Mitochondrial Inner Membrane
PA(16:1(9Z)/16:1(9Z)): Mitochondrial Outer Membrane => Mitochondrial Inner Membrane
PA(16:1(9Z)/18:0): Mitochondrial Outer Membrane => Mitochondrial Inner Membrane
PA(16:1(9Z)/18:1(9Z)): Mitochondrial Outer Membrane => Mitochondrial Inner Membrane
PA(16:1(9Z)/18:1(11Z)): Mitochondrial Outer Membrane => Mitochondrial Inner Membrane
PA(16:1(9Z)/18:2(9Z,12Z)): Mitochondrial Outer Membrane => Mitochondrial Inner Membrane
PA(16:1(9Z)/18:3(6Z,9Z,12Z)): Mitochondrial Outer Membrane => Mitochondrial Inner Membrane
PA(16:1(9Z)/18:3(9Z,12Z,15Z)): Mitochondrial Outer Membrane => Mitochondrial Inner Membrane
PA(16:1(9Z)/20:0): Mitochondrial Outer Membrane => Mitochondrial Inner Membrane
PA(16:1(9Z)/20:3(5Z,8Z,11Z)): Mitochondrial Outer Membrane => Mitochondrial Inner Membrane
PA(16:1(9Z)/20:3(8Z,11Z,14Z)): Mitochondrial Outer Membrane => Mitochondrial Inner Membrane
PA(16:1(9Z)/20:4(5Z,8Z,11Z,14Z)): Mitochondrial Outer Membrane => Mitochondrial Inner Membrane
PA(16:1(9Z)/20:4(8Z,11Z,14Z,17Z)): Mitochondrial Outer Membrane => Mitochondrial Inner Membrane
PA(16:1(9Z)/20:5(5Z,8Z,11Z,14Z,17Z)): Mitochondrial Outer Membrane => Mitochondrial Inner Membrane
PA(18:0/18:0): Mitochondrial Outer Membrane => Mitochondrial Inner Membrane
PA(18:0/18:1(9Z)): Mitochondrial Outer Membrane => Mitochondrial Inner Membrane
PA(18:0/18:1(11Z)): Mitochondrial Outer Membrane => Mitochondrial Inner Membrane
PA(18:0/18:2(9Z,12Z)): Mitochondrial Outer Membrane => Mitochondrial Inner Membrane
PA(18:0/18:3(6Z,9Z,12Z)): Mitochondrial Outer Membrane => Mitochondrial Inner Membrane
PA(18:0/18:3(9Z,12Z,15Z)): Mitochondrial Outer Membrane => Mitochondrial Inner Membrane
PA(18:0/20:0): Mitochondrial Outer Membrane => Mitochondrial Inner Membrane
Phosphatidylcholine: Endoplasmic Reticulum Membrane <=> Mitochondrial Outer Membrane (Diffusion)
an L-1-Phosphatidylethanolamine: Endoplasmic Reticulum Membrane => Mitochondrial Outer Membrane
an L-1-Phosphatidylethanolamine: Mitochondrial Inner Membrane <= Mitochondrial Outer Membrane
PA(18:0/20:3(5Z,8Z,11Z)): Mitochondrial Outer Membrane => Mitochondrial Inner Membrane
PA(18:0/20:3(8Z,11Z,14Z)): Mitochondrial Outer Membrane => Mitochondrial Inner Membrane
PA(18:0/20:4(5Z,8Z,11Z,14Z)): Mitochondrial Outer Membrane => Mitochondrial Inner Membrane
PA(18:0/20:4(8Z,11Z,14Z,17Z)): Mitochondrial Outer Membrane => Mitochondrial Inner Membrane
PA(18:0/20:5(5Z,8Z,11Z,14Z,17Z)): Mitochondrial Outer Membrane => Mitochondrial Inner Membrane
PA(18:1(9Z)/18:1(9Z)): Mitochondrial Outer Membrane => Mitochondrial Inner Membrane
PA(18:1(9Z)/18:1(11Z)): Mitochondrial Outer Membrane => Mitochondrial Inner Membrane
PA(18:1(9Z)/18:2(9Z,12Z)): Mitochondrial Outer Membrane => Mitochondrial Inner Membrane
PA(18:1(9Z)/18:3(6Z,9Z,12Z)): Mitochondrial Outer Membrane => Mitochondrial Inner Membrane
PA(18:1(9Z)/18:3(9Z,12Z,15Z)): Mitochondrial Outer Membrane => Mitochondrial Inner Membrane
PA(18:1(9Z)/20:0): Mitochondrial Outer Membrane => Mitochondrial Inner Membrane
PA(18:1(9Z)/20:3(5Z,8Z,11Z)): Mitochondrial Outer Membrane => Mitochondrial Inner Membrane
PA(18:1(9Z)/20:3(8Z,11Z,14Z)): Mitochondrial Outer Membrane => Mitochondrial Inner Membrane
PA(18:1(9Z)/20:4(5Z,8Z,11Z,14Z)): Mitochondrial Outer Membrane => Mitochondrial Inner Membrane
PA(18:1(9Z)/20:4(8Z,11Z,14Z,17Z)): Mitochondrial Outer Membrane => Mitochondrial Inner Membrane
PA(18:1(9Z)/20:5(5Z,8Z,11Z,14Z,17Z)): Mitochondrial Outer Membrane => Mitochondrial Inner Membrane
PA(18:1(11Z)/18:1(11Z)): Mitochondrial Outer Membrane => Mitochondrial Inner Membrane
PA(18:1(11Z)/18:2(9Z,12Z)): Mitochondrial Outer Membrane => Mitochondrial Inner Membrane
PA(18:1(11Z)/18:3(6Z,9Z,12Z)): Mitochondrial Outer Membrane => Mitochondrial Inner Membrane
PA(18:1(11Z)/18:3(9Z,12Z,15Z)): Mitochondrial Outer Membrane => Mitochondrial Inner Membrane
PA(18:1(11Z)/20:0): Mitochondrial Outer Membrane => Mitochondrial Inner Membrane
PA(18:1(11Z)/20:3(5Z,8Z,11Z)): Mitochondrial Outer Membrane => Mitochondrial Inner Membrane
PA(18:1(11Z)/20:3(8Z,11Z,14Z)): Mitochondrial Outer Membrane => Mitochondrial Inner Membrane
PA(18:1(11Z)/20:4(5Z,8Z,11Z,14Z)): Mitochondrial Outer Membrane => Mitochondrial Inner Membrane
PA(18:1(11Z)/20:4(8Z,11Z,14Z,17Z)): Mitochondrial Outer Membrane => Mitochondrial Inner Membrane
PA(18:1(11Z)/20:5(5Z,8Z,11Z,14Z,17Z)): Mitochondrial Outer Membrane => Mitochondrial Inner Membrane
PA(18:2(9Z,12Z)/18:2(9Z,12Z)): Mitochondrial Outer Membrane => Mitochondrial Inner Membrane
PA(18:2(9Z,12Z)/18:3(6Z,9Z,12Z)): Mitochondrial Outer Membrane => Mitochondrial Inner Membrane
PA(18:2(9Z,12Z)/18:3(9Z,12Z,15Z)): Mitochondrial Outer Membrane => Mitochondrial Inner Membrane
PA(18:2(9Z,12Z)/20:0): Mitochondrial Outer Membrane => Mitochondrial Inner Membrane
PA(18:2(9Z,12Z)/20:3(5Z,8Z,11Z)): Mitochondrial Outer Membrane => Mitochondrial Inner Membrane
PA(18:2(9Z,12Z)/20:3(8Z,11Z,14Z)): Mitochondrial Outer Membrane => Mitochondrial Inner Membrane
PA(18:2(9Z,12Z)/20:4(5Z,8Z,11Z,14Z)): Mitochondrial Outer Membrane => Mitochondrial Inner Membrane
PA(18:2(9Z,12Z)/20:4(8Z,11Z,14Z,17Z)): Mitochondrial Outer Membrane => Mitochondrial Inner Membrane
PA(18:2(9Z,12Z)/20:5(5Z,8Z,11Z,14Z,17Z)): Mitochondrial Outer Membrane => Mitochondrial Inner Membrane
PA(18:3(6Z,9Z,12Z)/18:3(6Z,9Z,12Z)): Mitochondrial Outer Membrane => Mitochondrial Inner Membrane
LysoPA(14:0/0:0): Mitochondrial Outer Membrane => Endoplasmic Reticulum Membrane
LysoPA(i-15:0/0:0): Mitochondrial Outer Membrane => Endoplasmic Reticulum Membrane
LysoPA(16:1(9Z)/0:0): Mitochondrial Outer Membrane => Endoplasmic Reticulum Membrane
LysoPA(i-17:0/0:0): Mitochondrial Outer Membrane => Endoplasmic Reticulum Membrane
LysoPA(18:0/0:0): Mitochondrial Outer Membrane => Endoplasmic Reticulum Membrane
LysoPA(18:1(9Z)/0:0): Mitochondrial Outer Membrane => Endoplasmic Reticulum Membrane
LysoPA(18:1(11Z)/0:0): Mitochondrial Outer Membrane => Endoplasmic Reticulum Membrane
LysoPA(18:2(9Z,12Z)/0:0): Mitochondrial Outer Membrane => Endoplasmic Reticulum Membrane
LysoPA(18:3(6Z,9Z,12Z)/0:0): Mitochondrial Outer Membrane => Endoplasmic Reticulum Membrane
LysoPA(18:3(9Z,12Z,15Z)/0:0): Mitochondrial Outer Membrane => Endoplasmic Reticulum Membrane
LysoPA(20:0/0:0): Mitochondrial Outer Membrane => Endoplasmic Reticulum Membrane
LysoPA(20:3(5Z,8Z,11Z)/0:0): Mitochondrial Outer Membrane => Endoplasmic Reticulum Membrane